(Gal)1(GlcNAc)2(LFuc)1(Man)3(Asn)1 (cpd21743) in ModelSEED biochemistry

KEGG G13058

Formed in:
- H2O + (Gal)1(GlcNAc)3(LFuc)1(Man)3(Asn)1 <=> N-Acetyl-D-glucosamine + (Gal)1(GlcNAc)2(LFuc)1(Man)3(Asn)1 (rxn39952)
Consumed in:
- GDP-L-fucose + (Gal)1(GlcNAc)2(LFuc)1(Man)3(Asn)1 <=> GDP + (Gal)1(GlcNAc)2(LFuc)2(Man)3(Asn)1 (rxn39953)